A KEGG ortholog group

Reactions catalysed:
- S-Methyl-5-thio-D-ribose 1-phosphate <=> S-Methyl-5-thio-D-ribulose 1-phosphate (R04420)

Pathways:
- Cysteine and methionine metabolism (map00270)
- Metabolic pathways (map01100)

Modules:
- Methionine salvage pathway (M00034)

Functional classification:
- Enzymes > 5. Isomerases > 5.3  Intramolecular oxidoreductases > 5.3.1  Interconverting aldoses and ketoses, and related compounds > 5.3.1.23  S-methyl-5-thioribose-1-phosphate isomerase

This ortholog is methylthioribose-1-phosphate isomerase.
KEGG ortholog K08963
Symbol: mtnA
EC: 5.3.1.23

Genes in model organisms:
- Homo sapiens (human): MRI1
- Mus musculus (house mouse): Mri1
- Drosophila melanogaster (fruit fly): CG11334
- Caenorhabditis elegans (nematode): C01G10.9
- Saccharomyces cerevisiae (budding yeast): MRI1
- Arabidopsis thaliana (thale cress): AT2G05830
- Bacillus subtilis subsp. subtilis 168: mtnA
- Rattus norvegicus (rat): Mri1
- Danio rerio (zebrafish): mri1
- Schizosaccharomyces pombe (fission yeast): mri1
- Oryza sativa japonica (Japanese rice): IDI2
- Pseudomonas aeruginosa PAO1: PA3169
- Synechocystis sp. PCC 6803: slr1938

Cross-references:
- GO: 0046523

References:
- Bumann M et al. Crystal structure of yeast Ypr118w, a methylthioribose-1-phosphate isomerase related to regulatory eIF2B subunits. J Biol Chem 279:37087-94 (2004) doi:10.1074/jbc.M404458200
